Pathway: L-isoleucine biosynthesis
Organism: Xylella fastidiosa (strain M23)

Class: Amino-acid biosynthesis

Sub-pathway: L-isoleucine from 2-oxobutanoate
Step 3 of 4: Dihydroxy-acid dehydratase, gene ilvD (XfasM23_0066), UniProt B2I699, EC 4.2.1.9
  (2R)-2,3-dihydroxy-3-methylbutanoate => 3-methyl-2-oxobutanoate + H2O [RHEA:24809]
  (2R,3R)-2,3-dihydroxy-3-methylpentanoate => (S)-3-methyl-2-oxopentanoate + H2O [RHEA:27694]
  Cofactors: [2Fe-2S] cluster, Mg(2+)
  Evidence for the pathway: by sequence model
